Reaction: 8 alpha-D-mannopyranose + beta-1,4-D-mannopyranosyl-beta-1,4-N-acetyl-D-glucosaminyl-beta-1,4-N-acetyl-D-glucosaminylamine = alpha-D-Man-(1->2)-alpha-D-Man-(1->2)-alpha-D-Man-(1->3)-[alpha-D-Man-(1->2)-alpha-D-Man-(1->3)-[alpha-D-Man-(1->2)-alpha-D-Man-(1->6)]-alpha-D-Man-(1->6)]-beta-D-Man-(1->4)-beta-D-GlcNAc-(1->4)-alpha-D-glucosaminylamine + 8 H2O
Mass and charge balanced.
Compounds:
- alpha-D-mannopyranose (MNXM1364106; chebi:28729), C6H12O6, charge 0, SMILES OC[C@H]1O[C@H](O)[C@@H](O)[C@@H](O)[C@@H]1O
- beta-1,4-D-mannopyranosyl-beta-1,4-N-acetyl-D-glucosaminyl-beta-1,4-N-acetyl-D-glucosaminylamine (MNXM818601; metacycM:CPD-20274), C22H40N3O15, charge 1, SMILES CC(=O)N[C@@H]1[C@@H](O)[C@H](O[C@@H]2O[C@H](CO)[C@@H](O[C@@H]3O[C@H](CO)[C@@H](O)[C@H](O)[C@@H]3O)[C@H](O)[C@H]2NC(C)=O)[C@@H](CO)O[C@H]1[NH3+]
- alpha-D-Man-(1->2)-alpha-D-Man-(1->2)-alpha-D-Man-(1->3)-[alpha-D-Man-(1->2)-alpha-D-Man-(1->3)-[alpha-D-Man-(1->2)-alpha-D-Man-(1->6)]-alpha-D-Man-(1->6)]-beta-D-Man-(1->4)-beta-D-GlcNAc-(1->4)-alpha-D-glucosaminylamine (MNXM818600; metacycM:CPD-20273), C70H120N3O55, charge 1, SMILES CC(=O)N[C@@H]1[C@@H](O)[C@H](O[C@@H]2O[C@H](CO)[C@@H](O[C@@H]3O[C@H](CO[C@H]4O[C@H](CO[C@H]5O[C@H](CO)[C@@H](O)[C@H](O)[C@@H]5O[C@H]5O[C@H](CO)[C@@H](O)[C@H](O)[C@@H]5O)[C@@H](O)[C@H](O[C@H]5O[C@H](CO)[C@@H](O)[C@H](O)[C@@H]5O[C@H]5O[C@H](CO)[C@@H](O)[C@H](O)[C@@H]5O)[C@@H]4O)[C@@H](O)[C@H](O[C@H]4O[C@H](CO)[C@@H](O)[C@H](O)[C@@H]4O[C@H]4O[C@H](CO)[C@@H](O)[C@H](O)[C@@H]4O[C@H]4O[C@H](CO)[C@@H](O)[C@H](O)[C@@H]4O)[C@@H]3O)[C@H](O)[C@H]2NC(C)=O)[C@@H](CO)O[C@H]1[NH3+]
- H2O (WATER; mnx:WATER), H2O, charge 0, SMILES [H]O[H]

The same reaction in each source database:
- MetaCyc: alpha-D-Man-(1->2)-alpha-D-Man-(1->2)-alpha-D-Man-(1->3)-[alpha-D-Man-(1->2)-alpha-D-Man-(1->3)-[alpha-D-Man-(1->2)-alpha-D-Man-(1->6)]-alpha-D-Man-(1->6)]-beta-D-Man-(1->4)-beta-D-GlcNAc-(1->4)-alpha-D-glucosaminylamine + 8 H2O => beta-1,4-D-mannopyranosyl-beta-1,4-N-acetyl-D-glucosaminyl-beta-1,4-N-acetyl-D-glucosaminylamine + 8 alpha-D-mannopyranose
- ModelSEED: 8 H2O + alpha-D-Man-(1->2)-alpha-D-Man-(1->2)-alpha-D-Man-(1->3)-[alpha-D-Man-(1->2)-alpha-D-Man-(1->3)-[alpha-D-Man-(1->2)-alpha-D-Man-(1->6)]-alpha-D-Man-(1->6)]-beta-D-Man-(1->4)-beta-D-GlcNAc-(1->4)-alpha-D-glucosaminylamine = 8 alpha-D-Mannose + beta-1,4-D-mannopyranosyl-beta-1,4-N-acetyl-D-glucosaminyl-beta-1,4-N-acetyl-D-glucosaminylamine

Names: alpha-mannosidase
EC numbers: 3.2.1.24 (alpha-mannosidase)
Source identifiers: MetaCyc RXN-18913, ModelSEED rxn42072
MetaNetX MNXR184404
